Reaction: (8Z,11Z,14Z)-eicosatrienoate + 2 O2 = prostaglandin G1
Mass and charge balanced.

The same reaction in each source database:
- BiGG: Prostaglandin G1 = 2 O2 O2 + Dihomo-gamma-linolenic acid (n-6)
- MetaCyc: di-homo-gamma-linolenate + 2 dioxygen => prostaglandin G1
- Rhea: (8Z,11Z,14Z)-eicosatrienoate + 2 O2 = prostaglandin G1
- VMH: 2 O2 + dihomo-gamma-linolenic acid (n-6) => prostaglandin G1
- VMH: 2 O2 + (8Z,11Z,14Z)-eicosatrienoic acid => prostaglandin G1

Names: Prostaglandin-Endoperoxide Synthase

Source identifiers: BiGG HMR_1390, MetaCyc RXN-23446, Rhea 50424, VMH HMR_1390, VMH HMR_1391, VMH RE3571C, VMH RE3571R
MetaNetX MNXR195565
